Glycine signalling
Organism: Mus musculus
Source: CellChatDB v2

Ligand -> receptor pairs (+ joins subunits):
1. Slc6a5+Shmt1 -> Glra1+Glrb (non-protein signaling; PMID 9131721)
2. Slc6a5+Shmt1 -> Glra2 (non-protein signaling; PMID 9131721)
3. Slc6a9+Shmt1 -> Glra1+Glrb (non-protein signaling; PMID 9131721)
4. Slc6a9+Shmt1 -> Glra2 (non-protein signaling; PMID 9131721)
5. Slc6a5+Shmt2 -> Glra1+Glrb (non-protein signaling; PMID 9131721)
6. Slc6a5+Shmt2 -> Glra2 (non-protein signaling; PMID 9131721)
7. Slc6a9+Shmt2 -> Glra1+Glrb (non-protein signaling; PMID 9131721)
8. Slc6a9+Shmt2 -> Glra2 (non-protein signaling; PMID 9131721)

Ligand-side genes: Shmt1 (Serine hydroxymethyltransferase, cytosolic); Shmt2 (Serine hydroxymethyltransferase, mitochondrial); Slc6a5 (Sodium- and chloride-dependent glycine transporter 2); Slc6a9 (Sodium- and chloride-dependent glycine transporter 1)
Receptor genes: Glra1 (Glycine receptor subunit alpha-1); Glra2 (Glycine receptor subunit alpha-2); Glrb (Glycine receptor subunit beta)